Organism: Homo sapiens
Location: Cell membrane; Single-pass type I membrane protein
General function: Involved in calcium ion binding
Specific function: Potential calcium-dependent cell-adhesion protein. May be involved in the establishment and maintenance of specific neuronal connections in the brain
Domains: Cadherin (PF00028), Cadherin_2 (PF08266)

## Associated metabolites
Calcium

## Gene Ontology
Component: cell part; membrane; plasma membrane
Function: ion binding; cation binding; metal ion binding; binding; calcium ion binding
Process: cellular process; cell adhesion; cell-cell adhesion; homophilic cell adhesion

## References
PMID 15489334, PMID 12975309, PMID 15340161, PMID 10380929, PMID 11322959

Protein: Protocadherin beta-10 (gene PCDHB10, UniProt Q9UN67, HMDBP07900, locus 5q31); also called PCDH-beta-10